Data on one enzyme class from the literature (BRENDA) (part 6 of 8)
Reaction: D-glucose + NAD(P)+ = D-glucono-1,5-lactone + NAD(P)H + H+

Subunits:
- at very low ionic strength, the tetrameric state becomes unstable, even at pH 6.5; Priestia megaterium [Maurer 1985]
- complete dissociation at pH 9 is possible only at NaCl and KH2PO4 concentrations below 20 mM; Priestia megaterium [Maurer 1985]
- monomers, dimers and tetramers participate in aggregation equilibria which are dependent on enzyme and NaCl concentration and on the pH value; Priestia megaterium [Maurer 1987]
- reversible dissociation in to inactive monomers at alkaline pH; Priestia megaterium [Baik 2003]
- the enzyme is an active tetramer at pH 6.5. By shifting the pH to 9, the enzyme is completely and reversibly dissociated into four inactive protomers; Priestia megaterium [Maurer 1987, Maurer 1985]
- x * 27800, calculated from amino acid sequence; Lysinibacillus sphaericus [Lu 2014]
- x * 28000, His6-tagged enzyme, SDS-PAGE; Bacillus amyloliquefaciens [Pongtharangkul 2015]
- x * 29000, Glc-DH-I and GlcDH-IWG3, SDS-PAGE; Priestia megaterium [Nagao 1992]
- x * 31000, SDS-PAGE; Bacillus subtilis [Persson 1990]
- x * 34000, GlcDH-II and GlcDH-IV, SDS-PAGE; Priestia megaterium [Nagao 1992]
- x * 36000, enzyme form GlcDH-II, SDS-PAGE; Priestia megaterium [Nagao 1992]
- x * 39000, SDS-PAGE, x * 39970, calculated; Saccharolobus solfataricus [Haferkamp 2011b]
- x * 41261, calculated from amino acid sequence; Thermoplasma acidophilum [Yu 2016]
- x * 41400, SDS-PAGE; Thermoplasma acidophilum [Yu 2016]
- x * 60000, recombinant catalytic alpha-subunit, SDS-PAGE; Burkholderia cepacia [Inose 2003]
- x * 98000, Western blot analysis; Rattus norvegicus [Gomez-Sanchez 2009]
- dimer (2 * 41000, SDS-PAGE); Thermoproteus tenax [Siebers 1997]
- dimer (2 * 90000, SDS-PAGE); Oncorhynchus mykiss [Tranulis 1994]
- homodimer; Mus musculus, Oryctolagus cuniculus [Senesi 2010]
- homodimer (2 * 28048, calculated from amino acid sequence); Bacillus thuringiensis serovar kurstaki [Hyun 2016]
- homodimer (2 * 89000, 791 amino acid residues); Homo sapiens [Senesi 2010]
- homodimer (2 * 90000, deduced from genome sequence); Rattus norvegicus [Senesi 2010]
- homotetramer (4 * 28000, SDS-PAGE, 120000 kDa by gel filtration, calculated: 261 amino acid residues, 27.8 kDa); Lysinibacillus sphaericus [Ding 2010]
- homotetramer (4 * 28200, gel filtration); Priestia megaterium [Yamamoto 2001]
- homotetramer (4 * 30000, SDS-PAGE); Lysinibacillus sphaericus, Bacillus sp. (in: Bacteria) [Ding 2013, Ding 2017]
- homotetramer (4 * 30000, gel filtration); Priestia megaterium [Froeschle 1984]
- homotetramer (4 * 40000); Saccharolobus solfataricus [Milburn 2006]
- homotetramer (a significant hydrogen bond network is formed between the residue R166 of subunit A and E148 of both subunits A and B in mutant enzyme Q252L/E170K/S100P/K166R/V72I/K137R. In the homotetramer structure of wild-type enzyme BmGDH, the same interactions occur between subunit C (R166) and subunit D (E148)); Priestia megaterium [Qian 2020]
- homotetramer (gel filtration, 4 * 28000); Lysinibacillus sphaericus [Ding 2010]
- monomer (1 * 48000, strain 150-1, SDS-PAGE); Corynebacterium sp. [Kobayashi 1982]
- monomer (1 * 51000, strain 93-1, SDS-PAGE); Corynebacterium sp. [Kobayashi 1982, Kobayashi 1980b]
- tetramer; Saccharolobus solfataricus [Lamble 2003]
- tetramer (2 * 45000, gel filtration of inactive monomeric enzyme); Bacillus sp. (in: Bacteria) [Yokota 1979]
- tetramer (4 * 21000); Saccharolobus solfataricus [Theodossis 2005]
- tetramer (4 * 28200); Priestia megaterium [Baik 2003]
- tetramer (4 * 30000, SDS-PAGE); Priestia megaterium [Pauly 1975]
- tetramer (4 * 30000, X-ray crystallography); Priestia megaterium [Pal 1987]
- tetramer (4 * 31500, SDS-PAGE); Bacillus subtilis [Ramaley 1983]
- tetramer (4 * 33000, SDS-PAGE); Saccharolobus solfataricus [Giardina 1986]
- tetramer (4 * 38000, SDS-PAGE); Thermoplasma acidophilum [Smith 1989]
- tetramer (4 * 40000, SDS-PAGE); Gluconobacter oxydans [Adachi 1980, Adachi 1982]
- tetramer (4 * 41000, recombinant enzyme, SDS-PAGE); Sulfurisphaera tokodaii [Ohshima 2003]
- tetramer (4 * 58000, SDS-PAGE); Sus scrofa [Carper 1983]
- tetramer (4 * 59000, SDS-PAGE); Bos taurus [Campbell 1982]
- tetramer (gel filtration); Priestia megaterium [Baik 2005]
- tetramer (x-ray crystallography); Priestia megaterium [Maurer 1987]

Molecular weight:
- 112800 Da (gel filtration); Priestia megaterium [Yamamoto 2001]
- 115000 Da (gel filtration); Bacillus subtilis [Fujita 1977]
- 116000 Da (gel filtration); Priestia megaterium [Pauly 1975]
- 120000 Da (GlcDH-I, gel filtration); Priestia megaterium [Mitamura 1989]
- 120000 Da (SDS-PAGE); Priestia megaterium [Pal 1987]
- 120000 Da (gel filtration); Lysinibacillus sphaericus, Bacillus sp. (in: Bacteria) [Ding 2010, Ding 2013, Ding 2017]
- 124000 Da (gel filtration); Saccharolobus solfataricus [Giardina 1986]
- 126000 Da (gel filtration); Bacillus subtilis [Ramaley 1983]
- 130000 Da (sedimentation equilibrium); Saccharolobus solfataricus [Giardina 1986]
- 150000 Da (GlcDH-II, gel filtration); Priestia megaterium [Mitamura 1989]
- 153000 Da (gel filtration); Gluconobacter oxydans [Adachi 1980, Adachi 1982]
- 155000 Da (gel filtration); Thermoplasma acidophilum [Smith 1989]
- 160000 Da; Saccharolobus solfataricus [Lamble 2003, Milburn 2006]
- 160000 Da (recombinant enzyme, gel filtration); Sulfurisphaera tokodaii [Ohshima 2003]
- 164000 Da (SDS-PAGE); Saccharolobus solfataricus [Theodossis 2005]
- 180000 Da (gel filtration); Oncorhynchus mykiss [Shatton 1971]
- 21000 Da (4 * 21000); Saccharolobus solfataricus [Theodossis 2005]
- 230000 Da (gel filtration); Oncorhynchus mykiss [Tranulis 1994]
- 230000 Da (native PAGE); Bos taurus [Tranulis 1994]
- 235000 Da (gel filtration); Bos taurus [Campbell 1982]
- 27800 Da; Lysinibacillus sphaericus [Lu 2014]
- 27800 Da (calculated from cDNA); Lysinibacillus sphaericus [Ding 2010]
- 28000 Da; Bacillus amyloliquefaciens [Pongtharangkul 2015]
- 28000 Da (SDS-PAGE); Lysinibacillus sphaericus [Ding 2010]
- 28090 Da (subunit, calculated from amino acid sequence); Priestia megaterium [Makino 1989]
- 28200 Da (4 * 28200); Priestia megaterium [Baik 2003]
- 28200 Da (4 * 28200, gel filtration); Priestia megaterium [Yamamoto 2001]
- 29000 Da; Priestia megaterium [Stolarczyk 2020]
- 29000 Da (x * 29000, Glc-DH-I and GlcDH-IWG3, SDS-PAGE); Priestia megaterium [Nagao 1992]
- 30000 Da (4 * 30000, SDS-PAGE); Priestia megaterium, Lysinibacillus sphaericus [Pauly 1975, Ding 2013]
- 30000 Da (4 * 30000, X-ray crystallography); Priestia megaterium [Pal 1987]
- 30000 Da (4 * 30000, gel filtration); Priestia megaterium [Froeschle 1984]
- 31000 Da (x * 31000, SDS-PAGE); Bacillus subtilis [Persson 1990]
- 31500 Da (4 * 31500, SDS-PAGE); Bacillus subtilis [Ramaley 1983]
- 33000 Da (4 * 33000, SDS-PAGE); Saccharolobus solfataricus [Giardina 1986]
- 34000 Da (x * 34000, GlcDH-II and GlcDH-IV, SDS-PAGE); Priestia megaterium [Nagao 1992]
- 36000 Da (x * 36000, enzyme form GlcDH-II, SDS-PAGE); Priestia megaterium [Nagao 1992]
- 38000 Da; Thermoplasma acidophilum [Stolarczyk 2020]
- 38000 Da (4 * 38000, SDS-PAGE); Thermoplasma acidophilum [Smith 1989]
- 39000 Da (x * 39000, SDS-PAGE, x * 39970, calculated); Saccharolobus solfataricus [Haferkamp 2011b]
- 39970 Da (x * 39000, SDS-PAGE, x * 39970, calculated); Saccharolobus solfataricus [Haferkamp 2011b]
- 40000 Da (4 * 40000); Saccharolobus solfataricus [Milburn 2006]
- 40000 Da (4 * 40000, SDS-PAGE); Gluconobacter oxydans [Adachi 1980, Adachi 1982]
- 40250 Da (calculated from sequence); Thermoplasma acidophilum [Liu 2019]
- 41000 Da (2 * 41000, SDS-PAGE); Thermoproteus tenax [Siebers 1997]
- 41000 Da (4 * 41000, recombinant enzyme, SDS-PAGE); Sulfurisphaera tokodaii [Ohshima 2003]
- 41260 Da; Thermoplasma acidophilum [Yu 2016]
- 45000 Da (inactive enzyme form, gel filtration); Bacillus sp. (in: Bacteria) [Yokota 1979]
- 48000 Da (1 * 48000, strain 150-1, SDS-PAGE); Corynebacterium sp. [Kobayashi 1982]
- 51000 Da (1 * 51000, strain 93-1, SDS-PAGE); Corynebacterium sp. [Kobayashi 1982, Kobayashi 1980b]
- 54000 Da (strain 150-1, gel filtration); Corynebacterium sp. [Kobayashi 1982]
- 55000 Da (strain 93-1, gel filtration); Corynebacterium sp. [Kobayashi 1982, Kobayashi 1980b]
- 56400 Da; Bacillus thuringiensis serovar kurstaki [Hyun 2016]
- 58000 Da (4 * 58000, SDS-PAGE); Sus scrofa [Carper 1983]
- 59000 Da (4 * 59000, SDS-PAGE); Bos taurus [Campbell 1982]
- 60000 Da (x * 60000, recombinant catalytic alpha-subunit, SDS-PAGE); Burkholderia cepacia [Inose 2003]
- 80000 Da (active enzyme form, gel filtration); Bacillus sp. (in: Bacteria) [Yokota 1979]
- 84000 Da (in the presence of 1 mM NADP+, without NADP+ enzyme forms aggregates, gel filtration); Thermoproteus tenax [Siebers 1997]
- 89000 Da (2 * 89000, 791 amino acid residues); Homo sapiens [Senesi 2010]
- 90000 Da (2 * 90000, SDS-PAGE); Oncorhynchus mykiss [Tranulis 1994]
- 90000 Da (2 * 90000, deduced from genome sequence); Rattus norvegicus [Senesi 2010]
- 98000 Da (x * 98000, Western blot analysis); Rattus norvegicus [Gomez-Sanchez 2009]

pH optimum:
- 10; Bacillus amyloliquefaciens, Thermoplasma acidophilum [Pongtharangkul 2015, Stolarczyk 2020]
- 10 (at 37°C, 50 mM glycine buffer); Sus scrofa [Carper 1983]
- 10 (strain 150-1); Corynebacterium sp. [Kobayashi 1982]
- 10.5 (activity with D-glucose 6-phosphate and NADP+); Oncorhynchus mykiss [Shatton 1971]
- 10.7 (cell free extracts); Corynebacterium sp. [Kobayashi 1980a]
- 6.5 (assay at); Saccharolobus solfataricus, Lysinibacillus sphaericus [Haferkamp 2011a, Yang 2013]
- 7; Burkholderia cepacia [Inose 2003]
- 7.5 (assay at); Saccharolobus solfataricus, Bacillus subtilis [Lamble 2003, Park 2010]
- 7.5-8.5; Bos taurus [Campbell 1982]
- 8; Priestia megaterium, Saccharolobus solfataricus, Bacillus subtilis [Yamamoto 2001, Giardina 1986, Mitamura 1989, Gao 2016]
- 8 (Tris-chloride buffer); Bacillus subtilis [Fujita 1977]
- 8 (assay at); Bacillus subtilis, Priestia megaterium, Bacillus licheniformis [Baik 2003]
- 8 (sharp decrease above, Tris-HCl buffer); Priestia megaterium [Pauly 1975]
- 8.5; Bacillus subtilis [Hilt 1991]
- 8.5-9; Gluconobacter oxydans [Adachi 1980]
- 8.5-9 (higher reaction rate in Tris-HCl buffer compared to potassium phosphate buffer); Gluconobacter oxydans [Adachi 1982]
- 9; Bacillus sp. (in: Bacteria), Sulfurisphaera tokodaii, Bacillus thuringiensis serovar kurstaki [Yokota 1979, Ohshima 2003, Hyun 2016]
- 9 (acetate/borate buffer); Priestia megaterium [Pauly 1975]
- 9.5; Lysinibacillus sphaericus [Ding 2010]
- 9.5 (glycine-NaOH buffer); Bacillus sp. (in: Bacteria) [Ding 2017]
- 9.5 (in glycine-NaOH buffer); Lysinibacillus sphaericus [Ding 2013]
- 9.8 (50 mM glycine-NaOH); Corynebacterium sp. [Kobayashi 1980b]
- 9.8 (strain 93-1); Corynebacterium sp. [Kobayashi 1982]
- 9.9; Sus scrofa [Thompson 1970]

pH range:
- sharp drop in activity at alkaline pH of wild-type and mutant Q252L activities, not mutant Q252L/E170K; Priestia megaterium [Baik 2003]
- 4-10.5; Lysinibacillus sphaericus [Ding 2010]
- 4.5-11 (50% of maximal activity at pH 4.5 and pH 11.0); Sulfurisphaera tokodaii [Ohshima 2003]
- 5-8 (when incubated for 6 h at 37°C, the enzyme is highly stable in acidic conditions (pH 5.0-6.0) but is completely inactivated at pH values above 8.0); Bacillus amyloliquefaciens [Pongtharangkul 2015]
- 5.5-10.5 (the enzyme's activity is more than 60% of its maximum at pH values ranging from 5.5 to 10.5); Bacillus subtilis [Gao 2016]
- 6-9.5 (pH 6.0: about 40% of maximal activity, pH 9.5: about 45% of maximal activity); Corynebacterium sp. [Kobayashi 1980b]
- 7-10 (more than 60% activity between pH 7.0 and 10.0); Bacillus thuringiensis serovar kurstaki [Hyun 2016]
- 7-10 (pH 7.0: about 40% of maximal activity, pH 10.0: about 45% of maximal activity); Bacillus sp. (in: Bacteria) [Ding 2017]
- 7-8.5 (pH 7.0: 70% of maximal activity with glucose and NAD+ and about 55% of the activity with glucose and NADP+, pH 8.5: about 55% of maximal activity with glucose and NAD+ and about 75% of the activity with glucose and NADP+); Bacillus subtilis [Fujita 1977]
- 7.5-10.5 (at pH 7.5 and 10.0 respectively 75% and 50% activity compared to optimal pH); Bos taurus [Campbell 1982]
- 8 (assay at); Priestia megaterium [Nishioka 2012]
- 8-11 (about 45% of maximal activity at pH 8.0 and pH 11.0); Sus scrofa [Thompson 1970]
- 8.5-12 (pH 8.5: about 35% of maximal activity, pH 12.0: about 65% of maximal activity); Oncorhynchus mykiss [Shatton 1971]

Temperature optimum:
- 25 °C; Priestia megaterium [Stolarczyk 2020]
- 25 °C (assay at); Bacillus subtilis, Priestia megaterium, Bacillus licheniformis [Baik 2003]
- 30 °C; Sus scrofa [Thompson 1970]
- 30 °C (assay at); Bacillus subtilis [Park 2010]
- 30-35 °C; Corynebacterium sp. [Kobayashi 1980b]
- 37 °C (assay at); Priestia megaterium [Nishioka 2012]
- 40 assay at; Haloferax mediterranei [Pire 2004]
- 45 °C; Bacillus subtilis, Bacillus sp. (in: Bacteria) [Gao 2016, Ding 2017]
- 50 °C; Gluconobacter oxydans, Bacillus sp. (in: Bacteria), Lysinibacillus sphaericus, Bacillus amyloliquefaciens [Adachi 1980, Adachi 1982, Yokota 1979, Ding 2010, Pongtharangkul 2015]
- 55 °C; Bacillus thuringiensis serovar kurstaki [Hyun 2016]
- 70 °C; Burkholderia cepacia, Thermoplasma acidophilum [Inose 2003, Stolarczyk 2020]
- 70 °C (assay at); Saccharolobus solfataricus [Lamble 2003, Haferkamp 2011a]
- 75 °C; Sulfurisphaera tokodaii [Ohshima 2003]
- 77 °C (at pH 8.0); Saccharolobus solfataricus [Giardina 1986]

Temperature range:
- 15-48 °C (15°C: about 35% of maximal activity, 48°C: 60% of maximal activity); Sus scrofa [Thompson 1970]
- 20-40 °C (20°C: about 70% of maximal activity, 40°C: about 60% of maximal activity); Corynebacterium sp. [Kobayashi 1980b]
- 25-55 °C (25°C: about 60% of maximal activity, 55°C: about 50% of maximal activity); Bacillus sp. (in: Bacteria) [Ding 2017]
- 37-77 °C (37°C: 20% of maximal activity, 77°C: optimum); Saccharolobus solfataricus [Giardina 1986]
- 45-65 °C (more than 85% activity between 45 and 65°C); Bacillus thuringiensis serovar kurstaki [Hyun 2016]

pI:
- 4.05 (isoelectric focusing, strain 93-1); Corynebacterium sp. [Kobayashi 1982, Kobayashi 1980b]
- 4.4 (strain 150-1); Corynebacterium sp. [Kobayashi 1982]
- 4.7-4.8 (isoelectric focusing or chromatofocusing); Bacillus subtilis [Ramaley 1983]
- 4.7-4.8 (isoelectric focusing, two protein bands: the major one is located at pH 6.0 and a very weak one is located at pH 4.7. After preincubation in 8 M urea, only the major band at pH 6.0 can be observed); Priestia megaterium [Pauly 1975]
- 4.9 (isoelectric focusing); Bacillus subtilis [Fujita 1977]
- 5.2; Thermoplasma acidophilum [Stolarczyk 2020]
- 5.4 (calculated from sequence); Bacillus sp. (in: Bacteria) [Ding 2017]
- 6; Priestia megaterium [Stolarczyk 2020]
- 6 (isoelectric focusing, two protein bands: the major one is located at pH 6.0 and a very weak one is located at pH 4.7. After preincubation in 8 M urea, only the major band at pH 6.0 can be observed); Priestia megaterium [Pauly 1975]
- 7.1 (isoelectric focusing); Sus scrofa [Carper 1988]

pH stability:
- isoenzyme GlcDHIII has no stable pH-region without NaCl; Priestia megaterium [Nagao 1992]
- shifting the pH from 6.5 to 9.0 leads to inactivation, reactivation to 100% activity by shifting pH back to 6.5, protein concentration higher than 0.1 mg/ml; Bacillus subtilis [Hilt 1991]
- 10 (at pH 10 for 24 h enzyme retains 30% of its activity); Lysinibacillus sphaericus [Ding 2010]
- 3-11 (after 30 min at pH 3.0-11.0, the enzyme maintains activity of more than 70%); Bacillus thuringiensis serovar kurstaki [Hyun 2016]
- 4 (30 min, about 50% loss of activity); Priestia megaterium [Pauly 1977]
- 4-10 (30°C, 20 min, mutant enzymes E96K and E95A, less than 20% loss of activity); Priestia megaterium [Yamamot 1990]
- 4-10.5 (the enzyme is extremely stable over a broad pH ranges from 4.0 to 10.5 and retains more than 80% of its original activity after incubation at pH values ranging from 4.5 to 10.5); Bacillus subtilis [Gao 2016]
- 4-8 (30°C, 20 min, mutant enzyme Q252L is stable); Priestia megaterium [Yamamot 1990]
- 4-8.5 (1 h incubation, the enzyme maintains around 80% of its initial activity); Bacillus sp. (in: Bacteria) [Ding 2017]
- 5 (30°C, 20 min, about 55% loss of activity of mutant enzyme Y253C, about 35% loss of activity of mutant enzyme E96G and wild-type enzyme); Priestia megaterium [Yamamot 1990]
- 5-10 (20 min, in presence of 2 M NaCl, isoenzyme GlcDH-III is stable); Priestia megaterium [Nagao 1992]
- 5-10.5 (stable at 37°C for 30 min); Sulfurisphaera tokodaii [Ohshima 2003]
- 5-6.5 (30 min, stable); Priestia megaterium [Pauly 1977]
- 5.5-10 (20 min, in presence of 2 M NaCl, isoenzyme GlcDH-V is stable); Priestia megaterium [Nagao 1992]
- 6-6.5 (optimal stability); Bacillus subtilis [Ramaley 1983]
- 6-7 (30°C, 20 min, wild-type and mutant enzyme Y253C are stable); Priestia megaterium [Yamamot 1990]
- 6-8 (30°C, 30 min, stable); Corynebacterium sp. [Kobayashi 1980b]
- 6-9 (20 min, in presence of 2 M NaCl, isoenzyme GlcDH-IWG3 is stable); Priestia megaterium [Nagao 1992]
- 6.5 (stable at); Bacillus subtilis [Fujita 1977]
- 6.5-10; Lysinibacillus sphaericus [Ding 2010]
- 6.5-10.5 (most stable at pH 8.5, retains more than 80% activity at pH 6.5-10.5 after 1 h at 25°C, more than 30% activity after 24 h at pH 10.0); Lysinibacillus sphaericus [Ding 2010]
- 6.5-7 (20 min, without NaCl, isoenzyme GlcDH-IWG3 and GlcDH-III are stable); Priestia megaterium [Nagao 1992]
- 6.5-9 (the enzyme is stable and active at pH 6.5, by shifting the pH to 9.0 the enzyme is completely and irreversibly dissociated into four inactive protomers); Priestia megaterium [Maurer 1987]
- 7-9 (wild type GlcDH shows reversible dissociation-association between inactive monomers and active tetramers when the pH is shifted between 9 and 7); Priestia megaterium [Baik 2005]
- 7.3 (30 min, about 50% loss of activity); Priestia megaterium [Pauly 1977]
- 7.5 (30 min, about 95% loss of activity); Priestia megaterium [Pauly 1977]
- 8 (30°C, 20 min, about 50% loss of activity of mutant enzyme Y253C, about 80% loss of wild-type enzyme, about 30% loss of activity of mutant enzyme E96G and E96, about 15% loss of activity of mutant enzyme E96K); Priestia megaterium [Yamamot 1990]
- 8 (rapid inactivation); Bacillus subtilis [Fujita 1977]
- 9; Priestia megaterium [Pauly 1977]
- 9 (after dissociation of the tetrameric enzyme into its inactive monomers at pH 9 two tyrosine residues (Tyr-254 and Tyr-160) become susceptible to nitration which are unable to reassociate to the tetramer); Priestia megaterium [Froeschle 1984]
- 9 (inactivation above, Gluc-DH-S); Bacillus subtilis [Hilt 1991]
- 9 (the enzyme is an active tetramer at pH 6.5. By shifting the pH to 9 the enzyme is completely and reversibly dissociated into four inactive protomers); Priestia megaterium [Maurer 1987, Maurer 1985]

Thermal stability:
- highly thermostable enzyme; Sulfurisphaera tokodaii [Ohshima 2003]
- thermostability is highly increased by addition of NaCl; Priestia megaterium [Baik 2003]
- thermostable enzyme; Burkholderia cepacia [Inose 2003]
- 103 °C (half-life: 10 min); Thermoproteus tenax [Siebers 1997]
- 25-35 °C (stable for 1 week at 30°C (pH 6.5), completely inactivated in 30 min at 55°C, limited protection by glycerol, 84% activity after 30 min at 65°C in the presence of 2 M NaCl,); Lysinibacillus sphaericus [Ding 2010]
- 25-80 °C (the enzyme shows considerable thermal stability after incubation for 30 min at temperature ranging from 25 to 80°C and maintains 20% of its maximum activity at 70°C); Bacillus subtilis [Gao 2016]
- 30 °C (20 min, isoenzyme GlcDH-III, without NaCl, about 55% loss of activity); Priestia megaterium [Nagao 1992]
- 30-65 °C (after 30 min at 30-65°C, the enzyme maintains high activity of more than 85%); Bacillus thuringiensis serovar kurstaki [Hyun 2016]
- 40 °C (pH 6.5, 20 min, wild-type enzyme is stable); Priestia megaterium [Yamamot 1990]
- 40 °C (pH 7.0, 10 min, stable up to); Corynebacterium sp. [Kobayashi 1980b]
- 42 °C (the enzyme is stable up to 42°C); Bacillus amyloliquefaciens [Pongtharangkul 2015]
- 45 °C (20 min, isoenzyme GlcDH-IV, without NaCl, about 35% loss of activity, isoenzyme IWG3, without NaCl, about 10% loss of activity); Priestia megaterium [Nagao 1992]
- 45 °C (5 min, 40% loss of activity); Oncorhynchus mykiss [Shatton 1971]
- 50 °C (20 min, isoenzyme GlcDH-IWG3, without NaCl, complete loss of activity, isoenzymes GlcDH-II and GlcDH-IWG3 are stable in presence of 2 M NaCl); Priestia megaterium [Nagao 1992]
- 50 °C (5 min, complete inactivation); Oncorhynchus mykiss [Shatton 1971]
- 50 °C (GlcDH-I1 is the most resistant isozyme against heat inactivation at 50°C (pH 6.5)); Priestia megaterium [Mitamura 1989]
- 50 °C (pH 6.5, 20 min, complete inactivation of wild-type enzyme, mutant enzyme E96K, E96G, E96A, Q252L and Y253C are stable); Priestia megaterium [Yamamot 1990]
- 50 °C (pH 7.0, 10 min, complete inactivation); Corynebacterium sp. [Kobayashi 1980b]
- 50 °C (stable at temperatures below 50°C); Bacillus sp. (in: Bacteria) [Ding 2017]
- 50.2 °C (wild-type, melting temperature); Bacillus subtilis subsp. subtilis [Vazquez-Figueroa 2007]
- 52.9 °C (mutant L252Q, melting temperature); Bacillus thuringiensis [Vazquez-Figueroa 2007]
- 55 °C (9 h, stable); Thermoplasma acidophilum [Smith 1989]
- 55 °C (90% activity lost after 5 h in soluble native enzyme and GlcDHCys44 mutant enzyme, immobilized GlcDHCys44 mutant enyzyme loses 20% activity); Bacillus subtilis [Persson 1990]
- 55 °C (pH 6.5, 20 min, about 65% loss of acticity of mutant enzyme Y253C, about 20% loss of activity of mutant enzyme Y252L, mutant enzyme E96K, E96G and E96A are stable); Priestia megaterium [Yamamot 1990]
- 60 °C (30 min, stable); Burkholderia cepacia [Inose 2003]
- 60 °C (pH 6.5, 20 min, complete loss of activity of enzyme Y253C about 95% loss of activity of mutant enzyme Y252L, about 30% loss of activity of mutant enzyme E96G, mutant enzymes E96K and E95A are stable); Priestia megaterium [Yamamot 1990]
- 60 °C (the enzyme shows half-lives of 23100, 364.5, and 5.3 min after 10 min at 30°C, 40°C, and 50°C, respectively. The enzyme is inactive after 10 min at 60°C); Lysinibacillus sphaericus [Ding 2013]
- 63.2 °C (mutant E170K, melting temperature); Bacillus licheniformis [Vazquez-Figueroa 2007]
- 65 °C (20 min, in presence of 2 M NaCl, isoenzyme GlcDH-III loses about 30% of initial activity, isoenzyme GlcDH-IV loses about 10% of initial activity, isoenzyme IWG2 is stable); Priestia megaterium [Nagao 1992]
- 65 °C (half-life of wild-type, 8.7 min, of mutant K252L, 7.1 min, of mutant E170L/K252L, 4.2 min); Bacillus licheniformis [Vazquez-Figueroa 2007]
- 65 °C (half-life of wild-type, below 0.05 min, of mutant E170K 8.7 min, of mutant Q252L, 0.5 min, of mutant E170K/Q252L, 5323 min); Bacillus subtilis subsp. subtilis [Vazquez-Figueroa 2007]
- 65 °C (mutant E170K, half-life 3950 min); Bacillus thuringiensis [Vazquez-Figueroa 2007]
- 65 °C (pH 6.5, 20 min, complete loss of activity of mutant enzyme Q252L, about 50% loss of activity of mutant enzyme E96K, about 10% loss of activity of mutant enzyme E96A); Priestia megaterium [Yamamot 1990]
- 65 °C (wild-type enzyme retains 20% activity after 20 min at 65°C); Priestia megaterium [Nishioka 2012]
- 65 °C (wild-type enzyme retains 70% activity after 40 min at 65°C); Priestia megaterium [Nishioka 2012]
- 66 °C (half-life: mutant Q252L 1.3 min, mutant Q252L/E170K 540 min); Priestia megaterium [Baik 2003]
- 67.5 °C (mutant Q252L, melting temperature); Bacillus subtilis subsp. subtilis [Vazquez-Figueroa 2007]
- 67.6 °C (mutant K252Q, melting temperature); Bacillus licheniformis [Vazquez-Figueroa 2007]
- 70 °C (20 min, presence of 2 mM NaCl, complete inactivation of isoenzyme GlcDH-III and GlcDH-IV, isoenzyme GlcDH-IWG3 loses 30% of initial activity); Priestia megaterium [Nagao 1992]
- 70.3 °C (wild-type, melting temperature); Bacillus licheniformis [Vazquez-Figueroa 2007]
- 72.1 °C (mutant F155Y, melting temperature); Bacillus licheniformis [Vazquez-Figueroa 2007]
- 72.2 °C (wild-type, melting temperature); Bacillus thuringiensis [Vazquez-Figueroa 2007]
- 75 °C (half-life: approximately 3 h); Thermoplasma acidophilum [Smith 1989]
- 75.9 °C (mutant E170L/K252L, melting temperature); Bacillus licheniformis [Vazquez-Figueroa 2007]
- 76.1 °C (mutant E170K, melting temperature); Bacillus subtilis subsp. subtilis [Vazquez-Figueroa 2007]
- 76.7 °C (mutant F155Y, melting temperature); Bacillus thuringiensis [Vazquez-Figueroa 2007]
- 79.2 °C (mutant K252L, melting temperature); Bacillus licheniformis [Vazquez-Figueroa 2007]
- 80 °C (15 min, more than 90% remaining activity, pH 8.0); Sulfurisphaera tokodaii [Ohshima 2003]
- 84.9 °C (mutant E170K/Q252L, melting temperature); Bacillus subtilis subsp. subtilis [Vazquez-Figueroa 2007]
- 90.7 °C (mutant E170K, melting temperature); Bacillus thuringiensis [Vazquez-Figueroa 2007]

Enzyme: EC 1.1.1.47: glucose 1-dehydrogenase [NAD(P)+].

References:
[Adachi 1980] Adachi, O.; Matsushita, K.; Shinagawa, E.; Ameyama, M. Crystallization and characterization of NADP-dependent D-glucose dehydrogenase from Gluconobacter suboxydans (1980), Agric. Biol. Chem., 44, 301-308.
[Yamamoto 2001] Yamamoto, K.; Kurisi, G.; Kusunoki, M.; Tabata, S.; Urabe, I.; Osaki, S. Crystal structure of glucose dehydrogenase from Bacillus megaterium IWG3 at 1.7 A resolution (2001), J. Biochem., 129, 303-312.
[Siebers 1997] Siebers, B.; Wendisch, V.F.; Hensel, R. Carbohydrate metabolism in thermoproteus tenax: in vivo utilization of the non-phosphorylative Entner-Doudoroff pathway and characterization of its first enzyme, glucose dehydrogenase (1997), Arch. Microbiol., 168, 120-127.
[Tranulis 1994] Tranulis, M.A.; Christophersen, B.; Borrebaek, B. Glucose dehydrogenase in beef (Bos taurus) and rainbow trout (Oncorhynchus mykiss) liver: a comparative study (1994), Comp. Biochem. Physiol. B, 109, 427-435.
[Nagao 1992] Nagao, T.; Mitamura, T.; Wang, X.H.; Negoro, S.; Yomo, T.; Urabe, I.; Okada, H. Cloning, nucleotide sequences, and enzymatic properties of glucose dehydrogenase isoenzymes from Bacillus megaterium IAM1030 (1992), J. Bacteriol., 174, 5013-5020.
[Hilt 1991] Hilt, W.; Pfleidere, G.; Fortnagel, P. Glucose dehydrogenase from Bacillus subtilis expressed in Escherichia coli I: purification, characterization and comparison with glucose dehydrogenase from Bacillus megaterium (1991), Biochim. Biophys. Acta, 1076, 298-304.
[Persson 1990] Persson, M.; Bulow, L.; Mosbach, K. Purification and site-specific immobilization of genetically engineered glucose dehydrogenase on thiopropyl-sepharose (1990), FEBS Lett., 270, 41-44.
[Yamamot 1990] Yamamot, K.; Nagao, T.; Makino, Y.; Urabe, I.; Okada, H. Characterization of mutant glucose dehydrogenase with increasing stability (1990), Ann. N. Y. Acad. Sci., 613, 362-365.
[Smith 1989] Smith, L.D.; Budgen, N.; Bungard, S.J.; Danson, M.J.; Hough, D.W. Purification and characterization of glucose dehydrogenase from the thermoacidophilic archaebacterium Thermoplasma acidophilum (1989), Biochem. J., 261, 973-977.
[Carper 1988] Carper, W.R.; Groutas, W.C.; Coffin, D.B. Affinity chromatography of glucose dehydrogenase (1988), Experientia, 44, 29-32.
[Maurer 1987] Maurer, e.; Pfleiderer, G. Reversible pH-induced dissociation of glucose dehydrogenase from Bacillus megaterium. II. Kinetics and mechanism (1987), Z. Naturforsch. C, 42, 907-915.
[Giardina 1986] Giardina, P.; DeBasia, M.G.; DeRosa, M.; Gambacort, A.; Buonocore, V. Glucose dehydrogenase from the thermoacidophilic archaebacterium Sulfolobus solfataricus (1986), Biochem. J., 239, 517-522.
[Maurer 1985] Maurer, E.; Pfleiderer, G. Reversible pH-induced dissociation of glucose dehydrogenase from Bacillus megaterium. I. Conformational and functional changes (1985), Biochim. Biophys. Acta, 827, 381-388.
[Carper 1983] Carper, W.R.; Campbell, D.P.; Morrical, S.W.; Thompson, R.E. Characterization studies of glucose dehydrogenase (1983), Experientia, 39, 1295-1297.
[Ramaley 1983] Ramaley, R.F.; Vasantha, N. Glycerol protection and purification of Bacillus subtilis glucose dehydrogenase (1983), J. Biol. Chem., 258, 12558-12565.
[Adachi 1982] Adachi, O.; Ameyama, M. D-glucose dehydrogenase from Gluconobacter suboxydans (1982), Methods Enzymol., 89, 159-163.
[Kobayashi 1982] Kobayashi, Y.; Ueyama, H.; Horikoshi, K. Comparative studies of NAD+-dependent maltose dehydrogenase and D-glucose dehydrogenase produced by two strains of alkalophilic Corynebacterium species (1982), Agric. Biol. Chem., 46, 2139-2142.
[Campbell 1982] Campbell, D.P.; Carper, W.R.; Thompson, R.E. Bovine liver glucose dehydrogenase: isolation and characterization (1982), Arch. Biochem. Biophys., 215, 289-301.
[Kobayashi 1980a] Kobayashi, Y.; Ueyama, H.; Horikoshi, K. NAD-dependent maltose dehydrogenase and NAD-dependent D-glucose dehydrogenase of alkalophilic Corynebacterium sp. No. 150-1 (1980), Agric. Biol. Chem., 44, 2837-2841.
[Kobayashi 1980b] Kobayashi, Y.; Horikoshi, K. Purification and properties of NAD-dependent D-glucose dehydrogenase produced by alkalophilic Crynebacterium sp. No. 93-1 (1980), Agric. Biol. Chem., 44, 2261-2269.
[Yokota 1979] Yokota, A.; Sasajima, K.; Yoneda, M. Reactivation of inactivated D-glucose dehydrogenase of a Bacillus species by pyridine and adenine nucleotides (1979), Agric. Biol. Chem., 43, 271-278.
[Fujita 1977] Fujita, Y.; Ramaley, R.; Freese, E. Location and properties of glucose dehydrogenase in sporulating cells and spores of Bacillus subtilis (1977), J. Bacteriol., 132, 282-293.
[Pauly 1977] Pauly, H.E.; Pfleiderer, G. Conformational and functional aspects of the reversible dissociation and denaturation of glucose dehydrogenase (1977), Biochemistry, 16, 4599-4604.
[Pauly 1975] Pauly, H.E.; Pfleiderer, G. D-Glucose dehydrogenase from Bacillus megaterium M1286: purification, properties and structure (1975), Hoppe-Seyler's Z. Physiol. Chem., 356, 1613-1623.
[Shatton 1971] Shatton, J.B.; Halver, J.E.; Weinhouse, S. Glucose (hexose 6-phosphate) dehydrogenase in liver of rainbow trout (1971), J. Biol. Chem., 246, 4878-4885.
[Thompson 1970] Thompson, R.E.; Carper, W.R. Glucose dehydrogenase from pig liver. I. Isolation and purification (1970), Biochim. Biophys. Acta, 198, 397-406.
[Baik 2003] Baik, S.H.; Ide, T.; Yoshida, H.; Kagami, O.; Harayama, S. Significantly enhanced stability of glucose dehydrogenase by directed evolution (2003), Appl. Microbiol. Biotechnol., 61, 329-335.
[Pire 2004] Pire, C.; Marhuenda-Egea, F.C.; Esclapez, J.; Alcaraz, L.; Ferrer, J.; Bonete, M.J. Stability and enzymatic studies of glucose dehydrogenase from the archaeon Haloferax mediterranei in reverse micelles (2004), Biocatal. Biotransform., 22, 17-23.
[Inose 2003] Inose, K.; Fujikawa, M.; Yamazaki, T.; Kojima, K.; Sode, K. Cloning and expression of the gene encoding catalytic subunit of thermostable glucose dehydrogenase from Burkholderia cepacia in Escherichia coli (2003), Biochim. Biophys. Acta, 1645, 133-138.
[Lamble 2003] Lamble, H.J.; Heyer, N.I.; Bull, S.D.; Hough, D.W.; Danson, M.J. Metabolic pathway promiscuity in the archaeon Sulfolobus solfataricus revealed by studies on glucose dehydrogenase and 2-keto-3-deoxygluconate aldolase (2003), J. Biol. Chem., 278, 34066-34072.
[Ohshima 2003] Ohshima, T.; Ito, Y.; Sakuraba, H.; Goda, S.; Kawarabayasi, Y. The Sulfolobus tokodaii gene ST1704 codes highly thermostable glucose dehydrogenase (2003), J. Mol. Catal. B, 23, 281-289.
[Theodossis 2005] Theodossis, A.; Milburn, C.C.; Heyer, N.I.; Lamble, H.J.; Hough, D.W.; Danson, M.J.; Taylor, G.L. Preliminary crystallographic studies of glucose dehydrogenase from the promiscuous Entner-Doudoroff pathway in the hyperthermophilic archaeon Sulfolobus solfataricus (2005), Acta Crystallogr. Sect. F, F61, 112-115.
[Milburn 2006] Milburn, C.C.; Lamble, H.J.; Theodossis, A.; Bull, S.D.; Hough, D.W.; Danson, M.J.; Taylor, G.L. The structural basis of substrate promiscuity in glucose dehydrogenase from the hyperthermophilic archaeon Sulfolobus solfataricus (2006), J. Biol. Chem., 281, 14796-14804.
[Baik 2005] Baik, S.H.; Michel, F.; Aghajari, N.; Haser, R.; Harayama, S. Cooperative effect of two surface amino acid mutations (Q252L and E170K) in glucose dehydrogenase from Bacillus megaterium IWG3 on stabilization of its oligomeric state (2005), Appl. Environ. Microbiol., 71, 3285-3293.
[Froeschle 1984] Froeschle, M.; Ulmer, W.; Jany, K.D. Tyrosine modification of glucose dehydrogenase from Bacillus megaterium. Effect of tetranitromethane on the enzyme in the tetrameric and monomeric state (1984), Eur. J. Biochem., 142, 533-540.
[Pal 1987] Pal, G.P.; Jany, K.D.; Saenger, W. Crystallization of and X-ray investigations on glucose dehydrogenase from Bacillus megaterium (1987), Eur. J. Biochem., 167, 123-124.
[Mitamura 1989] Mitamura, T.; Urabe, I.; Okada, H. Enzymatic properties of isozymes and variants of glucose dehydrogenase from Bacillus megaterium (1989), Eur. J. Biochem., 186, 389-393.
[Makino 1989] Makino, Y.; Negoro, S.; Urabe, I.; Okada, H. Stability-increasing mutants of glucose dehydrogenase from Bacillus megaterium IWG3 (1989), J. Biol. Chem., 264, 6381-6385.
[Vazquez-Figueroa 2007] Vazquez-Figueroa, E.; Chaparro-Riggers, J.; Bommarius, A.S. Development of a thermostable glucose dehydrogenase by a structure-guided consensus concept (2007), ChemBioChem, 8, 2295-2301.
[Senesi 2010] Senesi, S.; Csala, M.; Marcolongo, P.; Fulceri, R.; Mandl, J.; Banhegyi, G.; Benedetti, A. Hexose-6-phosphate dehydrogenase in the endoplasmic reticulum (2010), Biol. Chem., 391, 1-8.
[Ding 2010] Ding, H.T.; Du, Y.Q.; Liu, D.F.; Li, Z.L.; Chen, X.J.; Zhao, Y.H. Cloning and expression in E. coli of an organic solvent-tolerant and alkali-resistant glucose 1-dehydrogenase from Lysinibacillus sphaericus G10 (2010), Biores. Technol., 102, 1528-1536.
[Gomez-Sanchez 2009] Gomez-Sanchez, E.P.; Gomez-Sanchez, M.T.; de Rodriguez, A.F.; Romero, D.G.; Warden, M.P.; Plonczynski, M.W.; Gomez-Sanchez, C.E. Immunohistochemical demonstration of the mineralocorticoid receptor, 11beta-hydroxysteroid dehydrogenase-1 and -2, and hexose-6-phosphate dehydrogenase in rat ovary (2009), J. Histochem. Cytochem., 57, 633-641.
[Haferkamp 2011a] Haferkamp, P.; Kutschki, S.; Treichel, J.; Hemeda, H.; Sewczyk, K.; Hoffmann, D.; Zaparty, M.; Siebers, B. An additional glucose dehydrogenase from Sulfolobus solfataricus: fine-tuning of sugar degradation? (2011), Biochem. Soc. Trans., 39, 77-81.
[Yang 2013] Yang, Y.; Wei, B.; Zhao, Y.; Wang, J. Construction of an integrated enzyme system consisting azoreductase and glucose 1-dehydrogenase for dye removal (2013), Biores. Technol., 130, 517-521.
[Nishioka 2012] Nishioka, T.; Yasutake, Y.; Nishiya, Y.; Tamura, T. Structure-guided mutagenesis for the improvement of substrate specificity of Bacillus megaterium glucose 1-dehydrogenase IV (2012), FEBS J., 279, 3264-3275.
[Park 2010] Park, H.J.; Jung, J.; Choi, H.; Uhm, K.N.; Kim, H.K. Enantioselective bioconversion using Escherichia coli cells expressing Saccharomyces cerevisiae reductase and Bacillus subtilis glucose dehydrogenase (2010), J. Microbiol. Biotechnol., 20, 1300-6.
[Haferkamp 2011b] Haferkamp, P. Biochemical studies of enzymes involved in glycolysis of the thermoacidophilic crenarchaeon Sulfolobus solfataricus (2011), PH. D. Thesis Universität Duisburg-Essen, 2011, 0000.
[Pongtharangkul 2015] Pongtharangkul, T.; Chuekitkumchorn, P.; Suwanampa, N.; Payongsri, P.; Honda, K.; Panbangred, W. Kinetic properties and stability of glucose dehydrogenase from Bacillus amyloliquefaciens SB5 and its potential for cofactor regeneration (2015), AMB Express, 5, 68.
[Yu 2016] Yu, T.; Li, J.; Zhu, L.; Hu, D.; Deng, C.; Cai, Y.; Wu, M. Reduction of m-chlorophenacyl chloride coupled with regeneration of NADPH by recombinant Escherichia coli cells co-expressing both carbonyl reductase and glucose 1-dehydrogenase (2016), Ann. Microbiol., 66, 343-350.
[Gao 2016] Gao, F.; Ding, H.; Xu, X.; Zhao, Y. A self-sufficient system for removal of synthetic dye by coupling of spore-displayed triphenylmethane reductase and glucose 1-dehydrogenase (2016), Environ. Sci. Pollut. Res. Int., 23, 21319-21326.
[Ding 2013] Ding, H.; Gao, F.; Liu, D.; Li, Z.; Xu, X.; Wu, M.; Zhao, Y. Significant improvement of thermal stability of glucose 1-dehydrogenase by introducing disulfide bonds at the tetramer interface (2013), Enzyme Microb. Technol., 53, 365-372.
[Lu 2014] Lu, L.; Yang, Y.; Lin, H.; Gao, F.; Zhao, Y. Construction, expression and characterization of fusion enzyme containing azoreductase and glucose 1-dehydrogenase for dye removal (2014), Int. Biodeter. Biodegrad., 87, 81-86.
[Hyun 2016] Hyun, J.; Abigail, M.; Choo, J.W.; Ryu, J.; Kim, H.K. Effects of N-/C-terminal extra tags on the optimal reaction conditions, activity, and quaternary structure of Bacillus thuringiensis glucose 1-dehydrogenase (2016), J. Microbiol. Biotechnol., 26, 1708-1716.
[Stolarczyk 2020] Stolarczyk, K.; Rogalski, J.; Bilewicz, R. NAD(P)-dependent glucose dehydrogenase applications for biosensors, bioelectrodes, and biofuel cells (2020), Bioelectrochemistry, 135, 107574 .
[Liu 2019] Liu, X.; Du, X.; Feng, J.; Wu, M.; Lin, J.; Guan, J.; Wang, T.; Zhang, Z. Co-immobilization of short-chain dehydrogenase/reductase and glucose dehydrogenase for the efficient production of (±)-ethyl mandelate (2019), Catal. Lett., 149, 1710-1720 .
[Qian 2020] Qian, W.; Ou, L.; Li, C.; Pan, J.; Xu, J.; Chen, Q.; Zheng, G. Evolution of glucose dehydrogenase for cofactor regeneration in bioredox processes with denaturing agents (2020), ChemBioChem, 21, 2680-2688 .
[Ding 2017] Ding, H.; Gao, F.; Yu, Y.; Chen, B. Biochemical and computational insights on a novel acid-resistant and thermal-stable glucose 1-dehydrogenase (2017), Int. J. Mol. Sci., 18, 1198 .